Organism: Shewanella oneidensis (strain ATCC 700550 / JCM 31522 / CIP 106686 / LMG 19005 / NCIMB 14063 / MR-1)

Member: Thymidylate synthase, gene thyA (SO_1335), UniProt Q8EH94, EC 2.1.1.45
  dUMP + (6R)-5,10-methylene-5,6,7,8-tetrahydrofolate = 7,8-dihydrofolate + dTMP [RHEA:12104]
  Location: Cytoplasm
  Evidence for the pathway: by sequence model

Pathway: dTTP biosynthesis (pyrimidine metabolism) in Shewanella oneidensis (strain ATCC 700550 / JCM 31522 / CIP 106686 / LMG 19005 / NCIMB 14063 / MR-1).
